RHEA:57400: 3-O-acetylpapaveroxine carboxylesterase

Enzyme classification: EC 3.1.1.105, 3-O-acetylpapaveroxine carboxylesterase
Equation: 3-O-acetylpapaveroxine + H2O = narcotine hemiacetal + acetate + H(+)
Left side:
- 3-O-acetylpapaveroxine: CHEBI:141645; formula C24H27NO8, charge 0; SMILES COc1ccc([C@H](OC(C)=O)[C@H]2c3c(cc4c(c3OC)OCO4)CCN2C)c(C=O)c1OC
- H2O [water]: CHEBI:15377; formula H2O, charge 0; SMILES O
Right side:
- narcotine hemiacetal [(−)-noscapine hemiacetal]: CHEBI:141667; formula C22H25NO7, charge 0; SMILES COc1ccc2c(c1OC)C(O)O[C@@H]2[C@H]1c2c(cc3c(c2OC)OCO3)CCN1C
- acetate: CHEBI:30089; formula C2H3O2, charge -1; SMILES CC(=O)[O-]
- H(+) [hydron]: CHEBI:15378; formula H, charge 1; SMILES [H+]
Reaction SMILES (left to right): [H][C@]1([C@@H](OC(C)=O)C2=C(C=O)C(OC)=C(OC)C=C2)C2=C(\OC)C3=C(\C=C/2CCN1C)OCO3.[H]O[H]>>[H][C@]1([C@@]2([H])C3=C(/C=C4/OCO/C4=C/3OC)CCN2C)OC(O)C2=C1C=CC(OC)=C2OC.CC(=O)[O-].[H+]
Status: approved, chemically balanced.
Cross-references: MetaCyc RXN-13811

Enzymes curated in Swiss-Prot (2 proteins, 1 organisms):
- Papaver somniferum (Opium poppy): CXE2, 3-O-acetylpapaveroxine carboxylesterase CXE2 (A0A0A1EQ07; physiological direction left-to-right; experimental; PMID:25485687); CXE1, 3-O-acetylpapaveroxine carboxylesterase CXE1 (I3PLR2; physiological direction left-to-right; experimental; PMID:25485687, PMID:27378283)

Literature: PMID:29723437, PMID:25485687
